The Membrane Attack Complex/Perforin (MACPF) Family (TC 1.C.39)

Transporter Classification Database family. Class 1: Channels/Pores; subclass 1.C: Pore-Forming Toxins (Proteins and Peptides). Superfamily: MACPF Superfamily.

Complement is part of the mammalian immune defense system against pathogenic microorganisms. More than 20 complement proteins control microbial invasion. One mechanism involves direct killing of the microbe, dependent on the C5b-8-9 or membrane attack complex (MAC) (Wang et al., 2000). This complex forms on the outer surface of a Gram-negative bacterial cell. The C5b-8 complex probably allows entry of C9 into the periplasm where the inactive protoxin is converted to the active toxin. This conversion process probably involves sulfhydryl oxidation to a disulfide linked protein. It has been shown that (C5b-8)1 (C9)1 which can lyse erythrocytes can not kill bacteria, but a (C5b-8)1 (C9)4 complex is bactericidal and also protozoan pathogens (Wang et al., 2000). Only the C-terminal portion of C9, residues 145-538 (the C9b fragment) is required to dissipate the membrane potential across respiring inner membrane vesicles, and only C9 is required if the protein is first targeted to the periplasm by any mechanism. While C9 therefore appears to form a pore in the inner membrane, C5b-8 appears to allow access of C9 to the periplasm. C6, C7, C8α, C8β and C9 all contain the pore forming MACPF domain (Rosado et al., 2008).

Native complement protein C9 is a soluble glycoprotein devoid of cellular toxicity, but its bactericidal activity is unmasked in the periplasm. This requires disulfide bond formation, a presumed conformational change, and insertion of a 'processed' toxin into the inner bacterial membrane, probably as an oligomer. Four disulfide bonds can potentially form in C9, three in the epidermal growth factor domain (residues 487-518) and one in the membrane attack/perforin region (Cys359 and Cys384). C9 has a 3-dimensional fold for its membrane interaction and pore forming domain as many other toxins of animal and bacterial origin (Anderluh and Lakey, 2008; Lukoyanova and Saibil, 2008). Kurschus et al., 2008 provided evidence that perforins and cholesterol-dependent cytolysins can deliver deadly proteins such as granzymes into the cytoplasm of target cells.

Proteins of the complement membrane attack complex (MAC) and the protein perforin (PF) share a common MACPF domain that is responsible for membrane insertion and pore formation (Cajnko et al. 2014). Hadders et al. 2007 determined the crystal structure of the MACPF domain of complement component C8α at 2.5 angstrom resolution and showed that it is structurally homologous to the bacterial, pore-forming, cholesterol-dependent cytolysins (TC #1.C.12). The structure displays two regions that (in the bacterial cytolysins) refold into transmembrane ß hairpins, forming the lining of a barrel pore. Local hydrophobicity explains why C8α is the first complement protein to insert into the membrane. The size of the MACPF domain is consistent with known C9 pore sizes. Thus, these mammalian and bacterial cytolytic proteins share a common mechanism of membrane insertion (Hadders et al., 2007). Insertion entails a dramatic refolding of the protein structure (Lukoyanova et al. 2016).

Proteins containing membrane attack complex/perforin (MACPF) domains play important roles in vertebrate immunity, embryonic development, and neural-cell migration among others (Anderluh and Lakey, 2008). In vertebrates, the ninth component of complement and perforin form oligomeric pores that lyse bacteria and kill virus-infected cells, respectively. Rosada et al. 2007 determined the crystal structure of a bacterial MACPF protein, Plu-MACPF from Photorhabdus luminescens, to 2.0 angstrom resolution. The MACPF domain revealed structural similarity with pore-forming cholesterol-dependent cytolysins (CDCs; 1.C.12) from Gram-positive bacteria. This suggests that lytic MACPF proteins may use a CDC-like mechanism to form pores and disrupt cell membranes. Sequence similarity between bacterial and vertebrate MACPF domains suggests that the fold of the CDCs, a family of proteins important for bacterial pathogenesis, is probably used by vertebrates for defense against infection.

The secretory granule-mediated cell death pathway is the key mechanism for elimination of virus-infected and transformed target cells by cytotoxic lymphocytes (Voskoboinik et al. 2010). The formation of the immunological synapse between an effector and a target cell leads to exocytic trafficking of the secretory granules and the release of their contents, which include pro-apoptotic serine proteases, granzymes, and pore-forming perforin into the synapse. There, perforin polymerizes and forms a transmembrane pore that allows the delivery of granzymes into the cytosol where they initiate various apoptotic death pathways. Unlike relatively redundant individual granzymes, functional perforin is absolutely essential for cytotoxic lymphocyte function and immune regulation in the host. Perforin's structure and function as well as its role in immune-mediated diseases have been reviewed (Voskoboinik et al. 2010). pH influsences perforin's permeabilizing activity but not its binding to membranes (Praper et al. 2010). Cytotoxic T lymphocytes secrete perforin, and ESCRT proteins (TC# 3.A.31) drive membrane remodeling and scission events, protecting tumor cells (Ritter et al. 2022).

Law et al. (2010) elucidated the mechanism of perforin pore formation by determining the X-ray crystal structure of monomeric murine perforin, together with a cryo-electron microscopy reconstruction of the entire perforin pore. Perforin is a thin 'key-shaped' molecule, comprising an amino-terminal membrane attack complex perforin-like (MACPF)/cholesterol dependent cytolysin (CDC) domain followed by an epidermal growth factor (EGF) domain that, together with the extreme carboxy-terminal sequence, forms a central shelf-like structure. A C-terminal C2 domain mediates initial, Ca2+-dependent membrane binding. Electron microscopy revealed that the orientation of the perforin MACPF domain in the pore is inside-out relative to the subunit arrangement in CDCs. These data reveal remarkable flexibility in the mechanism of action of the conserved MACPF/CDC fold (Law et al., 2010). The 2.5Å structure of human C8 protein provided mechanistic insight into membrane pore formation by complement. C8-C9 and C9-C9 interactions facilitate refolding and insertion of putative MACPF transmembrane β-hairpins to form a circular pore (Lovelace et al., 2011). Perforin's helices function as TMSs after membrane insertion (Neely et al. 2016).

Perforin (PFN) is produced by cytotoxic lymphocytes and aids in the clearance of tumor or virus-infected cells by a pore forming mechanism. Praper et al. (2011) showed that perforin forms heterogeneous pores with a broad range of conductances, from 0.15 to 21 nanosiemens. In comparison with large pores that possessed low noise and remained stably open, small pores exhibited high noise and were unstable. Furthermore, the opening step and the pore size were dependent on the lipid composition of the membrane. The heterogeneity in pore sizes was confirmed with cryo-electron microscopy and showed a range of sizes matching that observed in the conductance measurements. Two different membrane-bound PFN conformations were interpreted as pre-pore and pore states of the protein. PFN probably forms heterogeneous pores through a multistep mechanism.

The complement Membrane Attack Complex (MAC) forms transmembrane pores in pathogen membranes. The first step in MAC assembly is cleavage of C5 to generate metastable C5b, which forms a stable complex with C6, termed C5b-6. C5b-6 initiates pore formation via the sequential recruitment of homologous proteins: C7, C8, and 12-18 copies of C9, each of which comprise a central MACPF domain flanked by auxiliary domains. Aleshin et al. (2012) proposed a model of pore assembly, in which the auxiliary domains play key roles, both in stabilizing the closed conformation of the protomers, and in driving the sequential opening of the MACPF β-sheet of each new recruit to the growing pore. They also described an atomic model of C5b-6 at 4.2 Å resolution and showed that C5b provides 4 interfaces for the auxiliary domains of C6. The largest interface is created by the insertion of an interdomain linker from C6 into a hydrophobic groove created by a major reorganization of the α-helical domain of C5b. In combination with a rigid-body docking of N-terminal elements of both proteins, C5b becomes locked into a stable conformation. Both C6 auxiliary domains flanking the linker pack tightly against C5b. The net effect is to induce a clockwise rigid-body rotation of 4 auxiliary domains as well as an opening/twisting of the central β-sheet of C6, in the directions predicted to activate or prime C6 for the subsequent steps in MAC assembly. The complex also suggests novel small-molecule strategies for modulating pathological MAC assembly (Aleshin et al., 2012).

Cytotoxic lymphocytes use perforin to eliminate dangerous cells, while remaining refractory to lysis. At least two mechanisms jointly preserve the killer cell: the C-terminal residues of perforin dictate its rapid export from the ER, whose milieu otherwise favours pore formation. Perforin is then stored in secretory granules whose acidity prevent its oligomerisation. Following exocytosis, perforin delivers the proapoptotic protease, granzyme B, into the target cell by disrupting its plasma membrane. The defined crystal structure of the perforin monomer and cryo-electron microscopy (EM) of the entire pore suggest that passive transmembrane granzyme diffusion is the dominant proapoptotic mechanism (Lopez et al., 2012).

The membrane attack complex of complement (MAC), apart from its classical role of lysing cells, can also trigger a range of non-lethal effects on cells, acting to promote inflammation. Triantafilou et al. 2013 investigated these non-lethal effects on inflammasome activation and found that, following sublytic MAC attack, there is an increased cytosolic Ca2+ concentration, at least partly through Ca2+ release from the endoplasmic reticulum lumen via the inositol 1,4,5-triphosphate receptor (IP3R) and ryanodine receptor (RyR) channels (TC# 1.A.3). This increase in intracellular Ca2+ concentration leads to Ca2+ accumulation in the mitochondrial matrix via the 'mitochondrial calcium uniporter' (MCU; TC#1.A.77), and loss of mitochondrial transmembrane potential, triggering NLRP3 inflammasome activation and IL-1beta release. NLRP3 co-localises with the mitochondria, probably sensing the increase in calcium and the resultant mitochondrial dysfunction, leading to caspase activation and apoptosis (Triantafilou et al. 2013).

Proteins with MACPF domains have a variety of biological roles, including defence and attack, organism development, and cell adhesion and signalling (Ota et al. 2014). The distribution of these proteins in fungi appears to be restricted to some Pezizomycotina and Basidiomycota species only, in correlation with another group of proteins with unknown biological function, known as aegerolysins. These two protein groups coincide in only a few species, and they might operate in concert as cytolytic bi-component pore- forming agents. Representative proteins here include pleurotolysin B, which has a MACPF domain, and the aegerolysin-like protein pleurotolysin A, and the very similar ostreolysin A, which have been purified from oyster mushroom (Pleurotus ostreatus). These act in concert to perforate natural and artificial lipid membranes with high cholesterol and sphingomyelin content. The aegerolysin-like proteins provide the membrane cholesterol/sphingomyelin selectivity and recruit oligomerized pleurotolysin B molecules, to create a membrane-inserted pore complex. The resulting protein structure has been imaged with electron microscopy, and it has a 13-meric rosette-like structure, with a central lumen that is ~4-5 nm in diameter. The opened transmembrane pore is non-selectively permeable for ions and smaller neutral solutes and is a cause of cytolysis of a colloid-osmotic type.

D'Angelo et al. (2012) (PMID 22551122) identified orthologs and homologs of human perforin in all but one species analysed from Euteleostomi, and presented evidence for an earlier ortholog in Gnathostomata but not in more primitive chordates. In placental mammals, perforin is a single copy gene, but there are multiple perforin genes in all lineages predating marsupials, except birds. Comparisons of these many-to-one homologs of human perforin showed that they mainly arose from lineage-specific gene duplications in multiple taxa, suggesting acquisition of new roles or different modes of regulation. Perforins probably arose by duplication of the ancient MPEG1 gene (TC# 3.C.39.14), and that they share a common ancestor with the functionally related complement proteins. The evolution of perforin in vertebrates involved a complex pattern of gene/intron, gain and loss. The primordial perforin gene arose at least 500 million years ago, at around the time that the major histocompatibility complex-T cell receptor antigen recognition system was established. As it is absent from primitive chordates and invertebrates, cytotoxic cells from these lineages must possess a different effector molecule or cytotoxic mechanism.

CDC/MACPF proteins contain a characteristic four-stranded beta-sheet that is flanked by two alpha-helical bundles, which unfold to form two transmembrane beta-hairpins. Apicomplexan parasites express MACPFs termed perforin-like proteins (PLPs). Wade and Tweten 2015 present insights into the assembly and regulation of the Apicomplexan PLP molecular pore-forming mechanisms, necessary for osmotically driven rupture of the parasitophorous vacuole and host cell membrane, and cell traversal by these parasites.

Membrane Attack Complex (MAC) pores are assembled when surface-bound convertase enzymes convert C5 into C5b, which together with C6, C7, C8 and multiple copies of C9 forms transmembrane pores that damage the bacterial cell envelope. Bacterial killing requires local conversion of C5 by surface-bound convertases, and Doorduijn et al. 2020 showed that rapid interaction of C7 with C5b6 is required to form bactericidal MAC pores. This rapid interaction is crucial to efficiently anchor C5b-7 to the bacterial cell envelope. Bacterial pathogens can prevent complement-dependent killing by interfering with the anchoring of C5b-7 and thus prevented stable insertion of MAC pores into the bacterial cell envelope.

Unregulated complement activation causes inflammatory and immunological pathologies. To prevent damage during an immune response, extracellular chaperones (clusterin and vitronectin) capture and clear soluble precursors to the membrane attack complex (sMAC). Menny et al. 2021 combined cryoEM and cross-linking mass spectrometry (XL-MS) to solve the structure of sMAC. Clusterin recognizes and inhibits polymerizing complement proteins by binding a negatively charged surface of sMAC. The pore-forming C9 protein is trapped in an intermediate conformation whereby only one of its two transmembrane beta-hairpins has unfurled. This structure provides molecular details for immune pore formation and helps explain a complement control mechanism that has potential implications for how cell clearance pathways mediate immune homeostasis (Menny et al. 2021).

Perforin is a granular effector pore-forming protein formed in NK cells and Cytotoxic T lymphocytes. These cytotoxic proteins are part of the first-line immune defense in the human body. They ensure apoptosis of pathogen-infected cells or tumor cells in the human body. Activation of receptors on NK cells or T cells triggers secondary proteins in these cells. Further, it leads to Ca2+-dependent perforin egress towards the target cell, ensued by a PI3K signaling pathway. Perforin undergoes oligomerization over the target cell membrane and forms transmembrane pores with the membrane-spanning domain, the MACPF domain. Granzymes, proapoptotic serine proteases, are released through these pores and initiate the target cell apoptotic pathway leading to cell death. Although perforin is a savior for humans from tumor and viral infections, uncontrolled expression of the perforins leads to autoimmune conditions, including Familial Hemophagocytic lymphohistiocytosis, insulin-dependent diabetes, and cerebral myocarditis. The review by Sankar et al. 2022 is a concerted effort to highlight the mechanistic pathways concerning perforin secretion, NK cell and T cell-mediated cytotoxicity towards virus-infected and transformed cells. This is followed by a discussion on synthetic derivatives tested so far to inhibit the perforin in pre and clinical arena for certain unusual conditions (Sankar et al. 2022).

The generalized transport reaction catalyzed by MACPF family members is:

Small and large molecules (in) ⇌ small and large molecules (out)